MNXR134492: O-Acetylhomoserine succinate-lyase (adding cysteine)

Reaction: acetate (MNXM26) + L-selenocystathionine (MNXM731932) = O-Acetylhomoserine (MNXM731457) + L-selenocysteine (MNXM732923)
Not balanced or not checked.
Compounds:
- acetate (MNXM26; chebi:30089), C2H3O2, charge -1, SMILES CC(=O)[O-]
- L-selenocystathionine (MNXM731932; chebi:62226), C7H14N2O4Se, charge 0, SMILES [NH3+][C@@H](CC[Se]C[C@H]([NH3+])C(=O)[O-])C(=O)[O-]
- O-Acetylhomoserine (MNXM731457; seedM:cpd03399)
- L-selenocysteine (MNXM732923; chebi:57843), C3H7NO2Se, charge 0, SMILES [NH3+][C@@H](C[SeH])C(=O)[O-]
EC numbers: 2.5.1.48 (cystathionine gamma-synthase)

The same reaction in each source database:
- ModelSEED rxn03382 (O-Acetylhomoserine succinate-lyase (adding cysteine); R04945): Selenocysteine + O-Acetylhomoserine = Acetate + H+ + Selenocystathionine
